Pathway figure: Wnt/Beta-catenin signaling pathway
Paper: Modulation of Inflammatory Responses by Wnt/β-Catenin Signaling in Dendritic Cells: A Novel Immunotherapy Target for Autoimmunity and Cancer. Amol Suryawanshi, et al. Front Immunol. 2016;7:460. PMC5081350, F1
Automatic matches of the figure's words to Homo sapiens gene names (unchecked): CDH1, LRP5, LRP6, TNKS, GSK3B, APC, BCL9

Caption: The Wnt/β-catenin signaling pathway. In the absence of Wnt ligands, β-catenin levels in the cytoplasm are largely reduced by the following means: (1) a destruction complex consisting of the scaffolding proteins APC and AXIN, as well as Ser/Thr kinases CK1α and GSK3β, interacts with β-catenin in the cytosol to induce phospho-inactivation of the protein by the two Ser/Thr kinases. (2 and 3) Phospho-β-catenin is promoted to ubiquitination and subsequent proteasomal degradation by β-Trcp and WTX proteins. In contrast, in the presence of Wnt ligands, β-catenin levels in the cytoplasm are upregulated and actively participate in cell signaling through the following steps: (1) Wnts bind to cognate Fzd receptors and interact with adjacent LRP5/6 co-receptors, (2) the resulting complex recruits DVL to the cytoplasmic tail of Fzd receptors, and (3) DVL recruits the destruction complex to the Fzd/LRP5/6 complex and associated Ser/Thr kinases such as GSK3β phosphorylate the co-receptor instead of β-catenin due to the altered localization of the complex. Moreover, cytoplasmic TNKS ubiquitinates Axin, targeting it for proteasomal degradation and causing disruption of the β-catenin destruction complex. (4) Cytosolic β-catenin levels are free to accumulate and subsequently translocate to the nucleus. (5) This translocation results in the displacement of the co-repressor Groucho on the TCF/LEF transcription factor by β-catenin and the recruitment of co-activators such as BCL9, CBP, and PYGO to result in the transcription of target genes. Alternate means of activation of β-catenin signaling include the disruption of epithelial cadherin (E-cadherin)–E-cadherin interactions, which frees the association of β-catenin to the cytoplasmic domain of E-cadherin and allows for its accumulation in the cytoplasm. In addition, TLRs and other such transmembrane receptors may result in PI3K/Akt signaling. This leads to an alternative phospho-activation of β-catenin through phosphorylation at Ser552 and phospho-inactivation of GSK3β at Ser9 to prevent the degradation of β-catenin by the destruction complex and allow it to accumulate in the cytoplasm and participate in cell signaling. Abbreviations: APC, adenomatous polyposis coli; CK1α, casein kinase 1α; GSK3β, glycogen synthase kinase 3β; WTX, Wilms tumor suppressor protein complex; β-Trcp, β-transducin repeat-containing protein; TNKS, tankyrase-1; Fzd, Frizzled; LRP5/6, low-density lipoprotein receptor-related protein 5/6; DVL, disheveled; TCF/LEF, T-cell factor/lymphoid enhancer factor; BCL9, B-cell CLL/lymphoma 9 protein; CBP, CREB-binding protein; PYGO, Pygopus; TLR, Toll-like receptor; PI3K, phosphoinositide-3-kinase.
